Organism: Homo sapiens

Regulation collected from pathway and interaction resources:
1. KCNB1 (Potassium voltage-gated channel subfamily B member 1) activates [this gene product] [SIGNOR; PMID 29941597]
2. KCNB2 (Potassium voltage-gated channel subfamily B member 2) activates [this gene product] [SIGNOR; PMID 29941597]
3. AR (Androgen receptor) regulates transcription of [this gene product] [HTRIdb; PMID 20610535]
4. FOXP3 (Forkhead box protein P3) regulates transcription of [this gene product] [HTRIdb; PMID 20554955]
5. GATA3 (Trans-acting T-cell-specific transcription factor GATA-3) induces transcription of [this gene product] [IntAct, PAZAR, DoRothEA confidence A; PMID 26028330]
6. Binding partners, no direction known: CFTR [HINT, IntAct; PMID 26618866, 35156780]; EMD [HINT, IntAct; PMID 25910212, 35271311]; FAF1 [ELM, LMPID; PMID 24885147]; GET3 [ELM, LMPID; PMID 24885147]; MTNR1A [HPRD, SPIKE; PMID 17215244, 17145710]; OSBP [BioGRID, HINT; PMID 39119292, 33961781, 35271311]; OSBPL2 [HINT, IntAct; PMID 33961781, 31515488]; OSBPL3 [ELM, HINT; PMID 17804640, 23736259, 33961781, 35271311]; OSBPL6 [ELM, HINT; PMID 15212954, 17804640, 23736259, 33961781, 35271311]; OSBPL9 [ELM, HINT; PMID 15212954, 17804640, 19615732, 23736259, 33961781, 35271311]; PITPNM1 [ELM, HINT; PMID 15545272, 17804640, 23736259, 33961781, 35271311]; RAB3GAP1 [ELM, HINT; PMID 22276202, 24885147, 25612670, 33961781, 35271311]; RMDN2 [HINT, HuRI, IntAct; PMID 33961781, 35271311, 32296183]; RMDN3 [BioGRID, HINT; PMID 30841933, 33961781, 35271311]; STARD3 [ELM, HINT, KEGG, LMPID, Lit-BM-17; PMID 24105263, 33124732, 33961781, 26186194]; TTC39B [HINT, HuRI, IntAct; PMID 33961781, 32296183]; USP20 [HINT, HuRI, IntAct; PMID 19615732, 33961781, 31515488, 32296183]; VAMP1 [HPRD, SPIKE; PMID 9920726, 16189514]; VAMP2 [HPRD, SPIKE; PMID 9920726, 16189514]; VAPA [BioGRID, HINT, IntAct; PMID 9920726, 16227268, 26496610, 33961781, 35271311]; [this gene product] [HINT, HPRD; PMID 16227268, 20377183, 9920726]; WDR44 [ELM, HINT; PMID 24885147, 33961781, 35271311]

Intercellular roles and location: intracellular, transmembrane, transmembrane predicted

Target: VAPB
Identifier: O95292
Protein name: Vesicle-associated membrane protein-associated protein B/C